Type: protein
Organism: Homo sapiens

Curated causal relations that act on it:
1. histamine (small molecule) up-regulates the activity of [this protein] by chemical activation.
  Evidence (PMID 31160049; Homo sapiens, HEK-293A cell; Ligand-GPCR dataset): Here we systematically quantified ligand-induced interactions between 148 GPCRs and all 11 unique G alpha subunit C-termini. For each receptor, we probed chimeric G alpha subunit activation via a transforming growth factor-alpha (TGF alpha) shedding response in HEK293 cells lacking endogenous Gq/11- and G12/13- signaling.   We defined positive coupling if any member of the subfamily scored LogRAi ≥ -1 and negative coupling if all of the members scored LogRAi < -1 (Figure 3A-B). ROC analysis gives AUC = 0.78 (Figure S4A) when considering high-confidence known coupling data and suggested a threshold of LogRAi ≥ -1.0 for defining true couplings.   The score associated to this interaction has a LogRAi ≥ -1.0.
  Evidence (PMID 7925364; Cricetulus griseus): The human H1-receptor cDNA was transfected into Chinese hamster ovary cells (CHO) via an eukaryotic expression vector; the receptor protein present on cell membranes specifically bound [3H]mepyramine with a Kd of 3.7 nM. The binding was displaced by H1-histamine-receptor antagonists and histamine. Affinity of histamine and selected histamine antagonists for human H, receptors expressed in CHO cells (CHO H,-30) and a comparison with HI receptors found in guinea pig cerebellum.
2. (S,S)-asenapine (chemical) down-regulates the activity of [this protein] by chemical inhibition.
  Evidence (PMID 8935801; in vitro): Risperidone and its active metabolite 9-OH-risperidone were compared to reference antipsychotic drugs (haloperidol, pipamperone, fluspirilene, clozapine, zotepine) and compounds under development (olanzapine, seroquel, sertindole, ORG-5222, ziprasidone) for in vitro binding to neurotransmitter receptors in brain tissue and on membranes of recombinant cells expressing cloned human receptors and for in vivo occupancy of neurotransmitter receptors in rat and guinea-pig brain following acute treatment (2 h., s.c.). The binding affinities of the compounds for various neurotransmitter receptors were measured using membrane preparations of animal brain regions and of recombinant cells expressing cloned, mostly human receptors. Receptors, tissues and cells are indicated in Table I; results are shown in Table 4A-B.
3. 8-[4,4-bis(4-fluorophenyl)butyl]-1-phenyl-1,3,8-triazaspiro[4.5]decan-4-one (chemical) down-regulates the activity of [this protein] by chemical inhibition.
  Evidence (PMID 8935801; in vitro): Risperidone and its active metabolite 9-OH-risperidone were compared to reference antipsychotic drugs (haloperidol, pipamperone, fluspirilene, clozapine, zotepine) and compounds under development (olanzapine, seroquel, sertindole, ORG-5222, ziprasidone) for in vitro binding to neurotransmitter receptors in brain tissue and on membranes of recombinant cells expressing cloned human receptors and for in vivo occupancy of neurotransmitter receptors in rat and guinea-pig brain following acute treatment (2 h., s.c.). The binding affinities of the compounds for various neurotransmitter receptors were measured using membrane preparations of animal brain regions and of recombinant cells expressing cloned, mostly human receptors. Receptors, tissues and cells are indicated in Table I; results are shown in Table 4A-B.
4. Carebastine (chemical) down-regulates the activity of [this protein] by chemical inhibition.
  Evidence (PMID 18446005; Homo sapiens, U-373MG cell): We therefore tested how receptor internalization influenced the binding properties of a variety of H1-receptor antagonists. In this report, we present our findings that there were clear differences between the effect of histamineinduced H1-receptor internalization on the inhibition of [ 3 H]mepyramine binding by sedative and non-sedative H1-receptor antagonists in intact cells
5. Mequitazine (chemical) down-regulates the activity of [this protein] by chemical inhibition.
  Evidence (PMID 18446005; Homo sapiens, U-373MG cell): We therefore tested how receptor internalization influenced the binding properties of a variety of H1-receptor antagonists. In this report, we present our findings that there were clear differences between the effect of histamineinduced H1-receptor internalization on the inhibition of [ 3 H]mepyramine binding by sedative and non-sedative H1-receptor antagonists in intact cells
6. Olopatadine (chemical) down-regulates the activity of [this protein] by chemical inhibition.
  Evidence (PMID 18446005; Homo sapiens, U-373MG cell): We therefore tested how receptor internalization influenced the binding properties of a variety of H1-receptor antagonists. In this report, we present our findings that there were clear differences between the effect of histamineinduced H1-receptor internalization on the inhibition of [ 3 H]mepyramine binding by sedative and non-sedative H1-receptor antagonists in intact cells
7. Oxatomide (chemical) down-regulates the activity of [this protein] by chemical inhibition.
  Evidence (PMID 18446005; Homo sapiens, U-373MG cell): We therefore tested how receptor internalization influenced the binding properties of a variety of H1-receptor antagonists. In this report, we present our findings that there were clear differences between the effect of histamineinduced H1-receptor internalization on the inhibition of [ 3 H]mepyramine binding by sedative and non-sedative H1-receptor antagonists in intact cells
8. Terfenadine (chemical) down-regulates the activity of [this protein] by chemical inhibition.
  Evidence (PMID 19660947; in vitro): hERG activity was initially determined in a high throughput patch clamp screening assay (Ionworks)5 while a human H1 binding assay was used to determine H1 binding affinity.6 Selected results were confirmed in vitro using an IonWorks Quattro patch clamp assay and in vivo in the guinea pig.7, 8 Histamine H1activity was confirmed in vivo in the guinea pig.7
9. azelastine (chemical) down-regulates the activity of [this protein] by chemical inhibition.
  Evidence (PMID 18446005; Homo sapiens, U-373MG cell): We therefore tested how receptor internalization influenced the binding properties of a variety of H1-receptor antagonists. In this report, we present our findings that there were clear differences between the effect of histamineinduced H1-receptor internalization on the inhibition of [ 3 H]mepyramine binding by sedative and non-sedative H1-receptor antagonists in intact cells
  Evidence (PMID 21381763; Cricetulus longicaudatus, CHO cell): Azelastine was used as a standard, with affinities (pKi) for H1 and H3 8.9 and 6.8, respectively.
10. bepotastine (chemical) down-regulates the activity of [this protein] by chemical inhibition.
  Evidence (PMID 18446005; Homo sapiens, U-373MG cell): We therefore tested how receptor internalization influenced the binding properties of a variety of H1-receptor antagonists. In this report, we present our findings that there were clear differences between the effect of histamineinduced H1-receptor internalization on the inhibition of [ 3 H]mepyramine binding by sedative and non-sedative H1-receptor antagonists in intact cells
11. cetirizine (chemical) down-regulates the activity of [this protein] by chemical inhibition.
  Evidence (PMID 7925364; Cricetulus griseus, CHO cell): The human H1-receptor cDNA was transfected into Chinese hamster ovary cells (CHO) via an eukaryotic expression vector; the receptor protein present on cell membranes specifically bound [3H]mepyramine with a Kd of 3.7 nM. The binding was displaced by H1-histamine-receptor antagonists and histamine. Affinity of histamine and selected histamine antagonists for human H, receptors expressed in CHO cells (CHO H,-30) and a comparison with HI receptors found in guinea pig cerebellum.
12. chlorphenamine (chemical) down-regulates the activity of [this protein] by chemical inhibition.
  Evidence (PMID 12781173; in vitro): Identification of a dual histamine H1/H3 receptor ligand based on the H1 antagonist chlorpheniramine.
  Evidence (PMID 18446005; Homo sapiens, U-373MG cell): We therefore tested how receptor internalization influenced the binding properties of a variety of H1-receptor antagonists. In this report, we present our findings that there were clear differences between the effect of histamineinduced H1-receptor internalization on the inhibition of [ 3 H]mepyramine binding by sedative and non-sedative H1-receptor antagonists in intact cells
13. clozapine (chemical) down-regulates the activity of [this protein] by chemical inhibition.
  Evidence (PMID 8935801; in vitro): Risperidone and its active metabolite 9-OH-risperidone were compared to reference antipsychotic drugs (haloperidol, pipamperone, fluspirilene, clozapine, zotepine) and compounds under development (olanzapine, seroquel, sertindole, ORG-5222, ziprasidone) for in vitro binding to neurotransmitter receptors in brain tissue and on membranes of recombinant cells expressing cloned human receptors and for in vivo occupancy of neurotransmitter receptors in rat and guinea-pig brain following acute treatment (2 h., s.c.). The binding affinities of the compounds for various neurotransmitter receptors were measured using membrane preparations of animal brain regions and of recombinant cells expressing cloned, mostly human receptors. Receptors, tissues and cells are indicated in Table I; results are shown in Table 4A-B.
14. cyproheptadine (chemical) down-regulates the activity of [this protein] by chemical inhibition.
  Evidence (PMID 7925364; Cricetulus griseus, CHO cell): The human H1-receptor cDNA was transfected into Chinese hamster ovary cells (CHO) via an eukaryotic expression vector; the receptor protein present on cell membranes specifically bound [3H]mepyramine with a Kd of 3.7 nM. The binding was displaced by H1-histamine-receptor antagonists and histamine. Affinity of histamine and selected histamine antagonists for human H, receptors expressed in CHO cells (CHO H,-30) and a comparison with HI receptors found in guinea pig cerebellum.
15. desloratadine (chemical) down-regulates the activity of [this protein] by chemical inhibition.
  Evidence (PMID 18446005; Homo sapiens, U-373MG cell): We therefore tested how receptor internalization influenced the binding properties of a variety of H1-receptor antagonists. In this report, we present our findings that there were clear differences between the effect of histamineinduced H1-receptor internalization on the inhibition of [ 3 H]mepyramine binding by sedative and non-sedative H1-receptor antagonists in intact cells
16. dexchlorpheniramine (chemical) down-regulates the activity of [this protein] by chemical inhibition.
  Evidence (PMID 7925364; Cricetulus griseus, CHO cell): The human H1-receptor cDNA was transfected into Chinese hamster ovary cells (CHO) via an eukaryotic expression vector; the receptor protein present on cell membranes specifically bound [3H]mepyramine with a Kd of 3.7 nM. The binding was displaced by H1-histamine-receptor antagonists and histamine. Affinity of histamine and selected histamine antagonists for human H, receptors expressed in CHO cells (CHO H,-30) and a comparison with HI receptors found in guinea pig cerebellum.
17. diphenhydramine (chemical) down-regulates the activity of [this protein] by chemical inhibition.
  Evidence (PMID 18446005; Homo sapiens, U-373MG cell): We therefore tested how receptor internalization influenced the binding properties of a variety of H1-receptor antagonists. In this report, we present our findings that there were clear differences between the effect of histamineinduced H1-receptor internalization on the inhibition of [ 3 H]mepyramine binding by sedative and non-sedative H1-receptor antagonists in intact cells
18. epinastine (chemical) down-regulates the activity of [this protein] by chemical inhibition.
  Evidence (PMID 18446005; Homo sapiens, U-373MG cell): We therefore tested how receptor internalization influenced the binding properties of a variety of H1-receptor antagonists. In this report, we present our findings that there were clear differences between the effect of histamineinduced H1-receptor internalization on the inhibition of [ 3 H]mepyramine binding by sedative and non-sedative H1-receptor antagonists in intact cells
19. fexofenadine (chemical) down-regulates the activity of [this protein] by chemical inhibition.
  Evidence (PMID 18446005; Homo sapiens, U-373MG cell): We therefore tested how receptor internalization influenced the binding properties of a variety of H1-receptor antagonists. In this report, we present our findings that there were clear differences between the effect of histamineinduced H1-receptor internalization on the inhibition of [ 3 H]mepyramine binding by sedative and non-sedative H1-receptor antagonists in intact cells
  Evidence (PMID 19660947; in vitro): hERG activity was initially determined in a high throughput patch clamp screening assay (Ionworks)5 while a human H1 binding assay was used to determine H1 binding affinity.6 Selected results were confirmed in vitro using an IonWorks Quattro patch clamp assay and in vivo in the guinea pig.7, 8 Histamine H1activity was confirmed in vivo in the guinea pig.7
20. haloperidol (chemical) down-regulates the activity of [this protein] by chemical inhibition.
  Evidence (PMID 8935801; in vitro): Risperidone and its active metabolite 9-OH-risperidone were compared to reference antipsychotic drugs (haloperidol, pipamperone, fluspirilene, clozapine, zotepine) and compounds under development (olanzapine, seroquel, sertindole, ORG-5222, ziprasidone) for in vitro binding to neurotransmitter receptors in brain tissue and on membranes of recombinant cells expressing cloned human receptors and for in vivo occupancy of neurotransmitter receptors in rat and guinea-pig brain following acute treatment (2 h., s.c.). The binding affinities of the compounds for various neurotransmitter receptors were measured using membrane preparations of animal brain regions and of recombinant cells expressing cloned, mostly human receptors. Receptors, tissues and cells are indicated in Table I; results are shown in Table 4A-B.
21. ketotifen (chemical) down-regulates the activity of [this protein] by chemical inhibition.
  Evidence (PMID 18446005; Homo sapiens, U-373MG cell): We therefore tested how receptor internalization influenced the binding properties of a variety of H1-receptor antagonists. In this report, we present our findings that there were clear differences between the effect of histamineinduced H1-receptor internalization on the inhibition of [ 3 H]mepyramine binding by sedative and non-sedative H1-receptor antagonists in intact cells
22. mepyramine (chemical) down-regulates the activity of [this protein] by chemical inhibition.
  Evidence (PMID 7925364; Cricetulus griseus, CHO cell): The human H1-receptor cDNA was transfected into Chinese hamster ovary cells (CHO) via an eukaryotic expression vector; the receptor protein present on cell membranes specifically bound [3H]mepyramine with a Kd of 3.7 nM. The binding was displaced by H1-histamine-receptor antagonists and histamine. Affinity of histamine and selected histamine antagonists for human H, receptors expressed in CHO cells (CHO H,-30) and a comparison with HI receptors found in guinea pig cerebellum.
23. olanzapine (chemical) down-regulates the activity of [this protein] by chemical inhibition.
  Evidence (PMID 8935801; in vitro): Risperidone and its active metabolite 9-OH-risperidone were compared to reference antipsychotic drugs (haloperidol, pipamperone, fluspirilene, clozapine, zotepine) and compounds under development (olanzapine, seroquel, sertindole, ORG-5222, ziprasidone) for in vitro binding to neurotransmitter receptors in brain tissue and on membranes of recombinant cells expressing cloned human receptors and for in vivo occupancy of neurotransmitter receptors in rat and guinea-pig brain following acute treatment (2 h., s.c.). The binding affinities of the compounds for various neurotransmitter receptors were measured using membrane preparations of animal brain regions and of recombinant cells expressing cloned, mostly human receptors. Receptors, tissues and cells are indicated in Table I; results are shown in Table 4A-B.
24. paliperidone (chemical) down-regulates the activity of [this protein] by chemical inhibition.
  Evidence (PMID 8935801; in vitro): Risperidone and its active metabolite 9-OH-risperidone were compared to reference antipsychotic drugs (haloperidol, pipamperone, fluspirilene, clozapine, zotepine) and compounds under development (olanzapine, seroquel, sertindole, ORG-5222, ziprasidone) for in vitro binding to neurotransmitter receptors in brain tissue and on membranes of recombinant cells expressing cloned human receptors and for in vivo occupancy of neurotransmitter receptors in rat and guinea-pig brain following acute treatment (2 h., s.c.). The binding affinities of the compounds for various neurotransmitter receptors were measured using membrane preparations of animal brain regions and of recombinant cells expressing cloned, mostly human receptors. Receptors, tissues and cells are indicated in Table I; results are shown in Table 4A-B.
25. pipamperone (chemical) down-regulates the activity of [this protein] by chemical inhibition.
  Evidence (PMID 8935801; in vitro): Risperidone and its active metabolite 9-OH-risperidone were compared to reference antipsychotic drugs (haloperidol, pipamperone, fluspirilene, clozapine, zotepine) and compounds under development (olanzapine, seroquel, sertindole, ORG-5222, ziprasidone) for in vitro binding to neurotransmitter receptors in brain tissue and on membranes of recombinant cells expressing cloned human receptors and for in vivo occupancy of neurotransmitter receptors in rat and guinea-pig brain following acute treatment (2 h., s.c.). The binding affinities of the compounds for various neurotransmitter receptors were measured using membrane preparations of animal brain regions and of recombinant cells expressing cloned, mostly human receptors. Receptors, tissues and cells are indicated in Table I; results are shown in Table 4A-B.
26. promethazine (chemical) down-regulates the activity of [this protein] by chemical inhibition.
  Evidence (PMID 18446005; Homo sapiens, U-373MG cell): We therefore tested how receptor internalization influenced the binding properties of a variety of H1-receptor antagonists. In this report, we present our findings that there were clear differences between the effect of histamineinduced H1-receptor internalization on the inhibition of [ 3 H]mepyramine binding by sedative and non-sedative H1-receptor antagonists in intact cells
27. quetiapine (chemical) down-regulates the activity of [this protein] by chemical inhibition.
  Evidence (PMID 8935801; in vitro): Risperidone and its active metabolite 9-OH-risperidone were compared to reference antipsychotic drugs (haloperidol, pipamperone, fluspirilene, clozapine, zotepine) and compounds under development (olanzapine, seroquel, sertindole, ORG-5222, ziprasidone) for in vitro binding to neurotransmitter receptors in brain tissue and on membranes of recombinant cells expressing cloned human receptors and for in vivo occupancy of neurotransmitter receptors in rat and guinea-pig brain following acute treatment (2 h., s.c.). The binding affinities of the compounds for various neurotransmitter receptors were measured using membrane preparations of animal brain regions and of recombinant cells expressing cloned, mostly human receptors. Receptors, tissues and cells are indicated in Table I; results are shown in Table 4A-B.
28. risperidone (chemical) down-regulates the activity of [this protein] by chemical inhibition.
  Evidence (PMID 8935801; in vitro): Risperidone and its active metabolite 9-OH-risperidone were compared to reference antipsychotic drugs (haloperidol, pipamperone, fluspirilene, clozapine, zotepine) and compounds under development (olanzapine, seroquel, sertindole, ORG-5222, ziprasidone) for in vitro binding to neurotransmitter receptors in brain tissue and on membranes of recombinant cells expressing cloned human receptors and for in vivo occupancy of neurotransmitter receptors in rat and guinea-pig brain following acute treatment (2 h., s.c.). The binding affinities of the compounds for various neurotransmitter receptors were measured using membrane preparations of animal brain regions and of recombinant cells expressing cloned, mostly human receptors. Receptors, tissues and cells are indicated in Table I; results are shown in Table 4A-B.
29. sertindole (chemical) down-regulates the activity of [this protein] by chemical inhibition.
  Evidence (PMID 8935801; in vitro): Risperidone and its active metabolite 9-OH-risperidone were compared to reference antipsychotic drugs (haloperidol, pipamperone, fluspirilene, clozapine, zotepine) and compounds under development (olanzapine, seroquel, sertindole, ORG-5222, ziprasidone) for in vitro binding to neurotransmitter receptors in brain tissue and on membranes of recombinant cells expressing cloned human receptors and for in vivo occupancy of neurotransmitter receptors in rat and guinea-pig brain following acute treatment (2 h., s.c.). The binding affinities of the compounds for various neurotransmitter receptors were measured using membrane preparations of animal brain regions and of recombinant cells expressing cloned, mostly human receptors. Receptors, tissues and cells are indicated in Table I; results are shown in Table 4A-B.
30. triprolidine (chemical) down-regulates the activity of [this protein] by chemical inhibition.
  Evidence (PMID 7925364; Cricetulus griseus): The human H1-receptor cDNA was transfected into Chinese hamster ovary cells (CHO) via an eukaryotic expression vector; the receptor protein present on cell membranes specifically bound [3H]mepyramine with a Kd of 3.7 nM. The binding was displaced by H1-histamine-receptor antagonists and histamine. Affinity of histamine and selected histamine antagonists for human H, receptors expressed in CHO cells (CHO H,-30) and a comparison with HI receptors found in guinea pig cerebellum.
31. ziprasidone (chemical) down-regulates the activity of [this protein] by chemical inhibition.
  Evidence (PMID 8935801; in vitro): Risperidone and its active metabolite 9-OH-risperidone were compared to reference antipsychotic drugs (haloperidol, pipamperone, fluspirilene, clozapine, zotepine) and compounds under development (olanzapine, seroquel, sertindole, ORG-5222, ziprasidone) for in vitro binding to neurotransmitter receptors in brain tissue and on membranes of recombinant cells expressing cloned human receptors and for in vivo occupancy of neurotransmitter receptors in rat and guinea-pig brain following acute treatment (2 h., s.c.). The binding affinities of the compounds for various neurotransmitter receptors were measured using membrane preparations of animal brain regions and of recombinant cells expressing cloned, mostly human receptors. Receptors, tissues and cells are indicated in Table I; results are shown in Table 4A-B.
32. zotepine (chemical) down-regulates the activity of [this protein] by chemical inhibition.
  Evidence (PMID 8935801; in vitro): Risperidone and its active metabolite 9-OH-risperidone were compared to reference antipsychotic drugs (haloperidol, pipamperone, fluspirilene, clozapine, zotepine) and compounds under development (olanzapine, seroquel, sertindole, ORG-5222, ziprasidone) for in vitro binding to neurotransmitter receptors in brain tissue and on membranes of recombinant cells expressing cloned human receptors and for in vivo occupancy of neurotransmitter receptors in rat and guinea-pig brain following acute treatment (2 h., s.c.). The binding affinities of the compounds for various neurotransmitter receptors were measured using membrane preparations of animal brain regions and of recombinant cells expressing cloned, mostly human receptors. Receptors, tissues and cells are indicated in Table I; results are shown in Table 4A-B.
33. CAMK2A (Calcium/calmodulin-dependent protein kinase type II subunit alpha) down-regulates [this protein] by phosphorylation at Ser398 (WKRLRSHsRQYVSGL), Thr140 (LRYLKYRtKTRASAT).
  Evidence (PMID 15107581; Homo sapiens, ovary; Translocation from Endosome to Lysosome): As we have shown previously, human h1r can be phosphorylated in vitro by several kinases includingpka, pkc, pkg, and camk ii in summary, these data suggest that thr140, thr142, ser396, ser398, and thr478 can be phosphorylated by the kinases described above (table 2).
34. PRKACA (cAMP-dependent protein kinase catalytic subunit alpha) down-regulates [this protein] by phosphorylation at Ser398 (WKRLRSHsRQYVSGL), Ser396 (FTWKRLRsHSRQYVS).
  Evidence (PMID 15328002; Homo sapiens): Two amino acid residues (ser396, ser398) on hr1 were determined to be pkc phosphorylation sites by in vitro phosphorylation studies.Site-directed mutagenesis studies suggests that the ser398 residue was primarily involved in pkc-mediated desensitization. Possibly, phosphorylation of the residues is required for receptor transport from endosomes to lysosomes.
35. PRKCA (Protein kinase C alpha type) down-regulates [this protein] by phosphorylation at Ser398 (WKRLRSHsRQYVSGL), Thr478 (CNENFKKtFKRILHI).
  Evidence (PMID 15107581; Homo sapiens, ovary; Translocation from Endosome to Lysosome): The peptide p9-s396a/s398a (both ser396 and ser398 to alanines) was phosphorylated only slightly or not phosphorylated by these kinases. Thus both ser396 and ser398 can be phosphorylated by camk ii and pkc
  Evidence (PMID 10101032; Homo sapiens, ovary; Translocation from Endosome to Lysosome): In this study, we demonstrated that ser396 and ser398 are phosphorylated by pkc and, that phosphorylation of ser398 is particularly involved in pmainduced desensitization of the h1r.
  Evidence (PMID 15107581; Homo sapiens, ovary; Translocation from Endosome to Lysosome): The peptide p10-t478a (thr478 to alanine) was not phosphorylated by pkc, indicating that thr478 can be phosphorylated by pkc.
36. PRKG1 (cGMP-dependent protein kinase 1) down-regulates [this protein] by phosphorylation at Ser398 (WKRLRSHsRQYVSGL).
  Evidence (PMID 10101032; Homo sapiens, ovary; Translocation from Endosome to Lysosome): Ser396 and ser398 are also potential phosphorylation sites for capk, cgmp-dependent protein kinase, and camk ii. Elevation of intracellular camp content has been shown to attenuate histamine-induced accumulation of ip in c6 glioma cells (peakman and hill, 1994) and in ddt1 mf-2 smooth muscle cells (sipma et al., 1995
  Evidence (PMID 15107581; Homo sapiens, ovary; Translocation from Endosome to Lysosome): A specific pkg inhibitor inhibits h1r downregulation in cho cells (37). However, direct activation of pkg in these cells does not cause h1r down-regulation, indicating that more studies are required to clarify the role of pkg in h1r down-regulation.

Regulated entity: HRH1
Identifier: P35367
Protein name: Histamine H1 receptor